D-serine degradation (PWY0-1535)

Organism: Pseudomonas aeruginosa PAO1
Source: PAMDB

Proteins:
D-serine dehydratase (dsdA, PA3357)

Metabolites:
D-serine; pyruvate; ammonium